RHEA:62920: 1alpha,25-dihydroxy-2beta-(1,3-dihydroxypropoxy)-cholecalciferol = 1alpha,2beta,25-trihydroxycholecalciferol + 3-hydroxypropanal

Left side:
- 1alpha,25-dihydroxy-2beta-(1,3-dihydroxypropoxy)-cholecalciferol [1α,25-dihydroxy-2β-(1,3-dihydroxypropoxy)vitamin D3]: CHEBI:146141; formula C30H50O6, charge 0; SMILES C=C1/C(=C\C=C2/CCC[C@]3(C)[C@@H]([C@H](C)CCCC(C)(C)O)CC[C@@H]23)C[C@@H](O)[C@@H](OC(O)CCO)[C@@H]1O
Right side:
- 1alpha,2beta,25-trihydroxycholecalciferol [1α,2β,25-trihydroxy vitamin D3]: CHEBI:87395; formula C27H44O4, charge 0; SMILES C=C1/C(=C\C=C2/CCC[C@]3(C)[C@@H]([C@H](C)CCCC(C)(C)O)CC[C@@H]23)C[C@@H](O)[C@@H](O)[C@@H]1O
- 3-hydroxypropanal: CHEBI:17871; formula C3H6O2, charge 0; SMILES O=CCCO
Reaction SMILES (left to right): [H][C@@]12CC[C@]([H])([C@H](C)CCCC(C)(C)O)[C@@]1(C)CCC/C2=C\C=C1\C[C@@H](O)[C@@H](OC(O)CCO)[C@H](O)C1=C>>[H][C@@]12CC[C@]([H])([C@H](C)CCCC(C)(C)O)[C@@]1(C)CCC/C2=C\C=C1\C[C@@H](O)[C@@H](O)[C@H](O)C1=C.[H]C(=O)CCO
Status: approved, chemically balanced.
Comment: This reaction can occur spontaneously.

Literature: PMID:26038696
